Causal activity model. Organism: Mus musculus.

1. poly(A)-specific ribonuclease activity, enabled by Parn [direct assay: PMID 16284618]
   water => adenosine 5'-monophosphate(2-)
   part of: nuclear-transcribed mRNA poly(A) tail shortening [PMID 22956911]
2. nuclear export signal receptor activity
   part of: poly(A)+ mRNA export from nucleus
   is causally upstream of, positive effect (+) step 3 (Pan3 enzyme-substrate adaptor activity)
3. enzyme-substrate adaptor activity, enabled by Pan3 [sequence orthology: PMID 24872509, PMID 41275497]
   occurs in: P-body (part of cytoplasm) [PMID 16284618]
   part of: nuclear-transcribed mRNA poly(A) tail shortening [PMID 41714623]
   directly positively regulates (+) step 4 (Pan2 poly(A)-specific ribonuclease activity)
4. poly(A)-specific ribonuclease activity, enabled by Pan2 [direct assay: PMID 16284618]
   water => adenosine 5'-monophosphate(2-)
   occurs in: cytoplasm [PMID 16284618]
   part of: nuclear-transcribed mRNA poly(A) tail shortening [PMID 16284618]
   provides input for step 7 (Cnot6 poly(A)-specific ribonuclease activity) [direct assay: PMID 16284618]; step 6 (Tut4 RNA uridylyltransferase activity); step 5 (Cnot7 poly(A)-specific ribonuclease activity)
5. poly(A)-specific ribonuclease activity, enabled by Cnot7 (part of CCR4-NOT complex (part of P-body (part of cytoplasm))) [direct assay: PMID 18625844]
   water => adenosine 5'-monophosphate(2-)
   part of: nuclear-transcribed mRNA poly(A) tail shortening [PMID 18625844]
6. RNA uridylyltransferase activity, enabled by Tut4
   UTP(4-) => diphosphate(3-)
   occurs in: P-body (part of cytoplasm)
   part of: polyuridylation-dependent mRNA catabolic process
7. poly(A)-specific ribonuclease activity, enabled by Cnot6 (part of CCR4-NOT complex (part of P-body (part of cytoplasm)))
   water => adenosine 5'-monophosphate(2-)
   occurs in: P-body (part of cytoplasm) [PMID 18625844]
   part of: nuclear-transcribed mRNA poly(A) tail shortening

Gene products: Cnot6, Cnot7, Pan2, Pan3, Parn, Tut4

Model: Nuclear-transcribed mRNA poly(A) tail shortening (Mouse)